Organism: Methylobacterium radiotolerans (strain ATCC 27329 / DSM 1819 / JCM 2831 / NBRC 15690 / NCIMB 10815 / 0-1)

Sub-pathway: protein N(6)-(lipoyl)lysine from octanoyl-[acyl-carrier-protein]
Step 2 of 2: Lipoyl synthase, gene lipA (Mrad2831_2176), UniProt B1LWN4, EC 2.8.1.8
  [[Fe-S] cluster scaffold protein carrying a second [4Fe-4S](2+) cluster] + N(6)-octanoyl-L-lysyl-[protein] + 2 oxidized [2Fe-2S]-[ferredoxin] + 2 S-adenosyl-L-methionine + 4 H(+) = [[Fe-S] cluster scaffold protein] + N(6)-[(R)-dihydrolipoyl]-L-lysyl-[protein] + 4 Fe(3+) + 2 hydrogen sulfide + 2 5'-deoxyadenosine + 2 L-methionine + 2 reduced [2Fe-2S]-[ferredoxin] [RHEA:16585]
  Cofactors: [4Fe-4S] cluster
  Location: Cytoplasm
  Evidence for the pathway: by sequence model

Pathway: protein lipoylation via endogenous pathway (protein modification) in Methylobacterium radiotolerans (strain ATCC 27329 / DSM 1819 / JCM 2831 / NBRC 15690 / NCIMB 10815 / 0-1).
